Target: POLL
Organism: Homo sapiens
Identifier: Q9UGP5
Protein name: DNA polymerase lambda

Regulation collected from pathway and interaction resources:
- PCNA (DNA sliding clamp PCNA) activates POLL [BioGRID, HINT, HPRD, SPIKE, Wang; PMID 11784855, 12081642, 12368291, 16174846, 16189514]
- CDK2 (Cyclin-dependent kinase 2) activates POLL [BioGRID, HINT, HPRD, PhosphoPoint, PhosphoSite, SIGNOR, iPTMnet; PMID 22370481, 16174846, 18688254]
- ATM (Serine-protein kinase ATM) activates POLL [PhosphoSite, REACH, SIGNOR, SPIKE, iPTMnet; PMID 28109743, 17525332]
- CCNA2+CDK2 complex activates POLL [SIGNOR; PMID 18688254]
- HUWE1 (E3 ubiquitin-protein ligase HUWE1) inhibits POLL [SIGNOR; PMID 22203964]
- PRKDC (DNA-dependent protein kinase catalytic subunit) activates POLL [PhosphoSite, REACH, SIGNOR; PMID 28109743]
- CREB1 (Cyclic AMP-responsive element-binding protein 1) induces transcription of POLL [ExTRI, NTNU.Curated; PMID 17099721]
- Polyubiquitination at Lys27 by HUWE1 [SIGNOR; PMID 22203964]
- Phosphorylation at Ser167 by CDK2 [PhosphoSite]
- Phosphorylation at Ser177 by CDK2 [PhosphoSite]
- Phosphorylation at Thr204 by ATM [PhosphoSite, REACH, SIGNOR; PMID 28109743]; PRKDC [PhosphoSite, REACH, SIGNOR; PMID 28109743]
- Phosphorylation at Ser230 by CDK2 [PhosphoSite]
- Polyubiquitination at Lys273 by HUWE1 [SIGNOR; PMID 22203964]
- Phosphorylation at Thr553 by CDK2 [PhosphoSite, SIGNOR; PMID 18688254]; CCNA2 [PhosphoSite, SIGNOR; PMID 18688254]
- Binding partners, no direction known: LDOC1 [HPRD, SPIKE; PMID 16189514]; XRCC4 [SPIKE; PMID 14561766]

Intercellular roles and location: intracellular, transmembrane